EC 1.2.1.58: phenylglyoxylate dehydrogenase (acylating)

Reaction catalysed:
- phenylglyoxylate + NAD(+) + CoA = benzoyl-CoA + CO2 + NADH
Comments:
- The enzyme from Azoarcus evansii is specific for phenylglyoxylate.
- 2-oxoisovalerate is oxidized at 15% of the rate for phenylglyoxylate.
- Also reduces viologen dyes.
Class: Oxidoreductases (EC 1.-.-.-) > Acting on the aldehyde or oxo group of donors (EC 1.2.-.-) > With NAD(+) or NADP(+) as acceptor (EC 1.2.1.-)
Rhea reactions: phenylglyoxylate + NAD(+) + CoA = benzoyl-CoA + CO2 + NADH (RHEA:10372)
Cofactors recorded on its proteins: [4Fe-4S] cluster (2), FAD (1)

Swiss-Prot proteins (5 in 1 organisms):
- Aromatoleum evansii (Azoarcus evansii): padE (Q8L3B3), padF (Q8L3B2), padG (Q8L3B1), padH (Q8L3B0), padI (Q8L3A9)
